Ethylene biosynthesis via S-adenosyl-L-methionine in Dictyostelium mucoroides (Slime mold)

Class: Alkene biosynthesis

Sub-pathway: ethylene from S-adenosyl-L-methionine
Step 2 of 2: 1-aminocyclopropane-1-carboxylate oxidase, gene aco, UniProt A6BM06, EC 1.14.17.4
  1-aminocyclopropane-1-carboxylate + L-ascorbate + O2 = ethene + L-dehydroascorbate + hydrogen cyanide + CO2 + 2 H2O [RHEA:23640]
  Cofactors: Fe(2+)
